cps1 (ZFIN:ZDB-GENE-081105-17)
GO-CAM causal activity model. Organism: Danio rerio.

Annotated activities:
- cps1 has carbamoyl-phosphate synthase (ammonia) activity [mutant phenotype: PMID 23576614]
- cps1 acts causally upstream of or within urea cycle [mutant phenotype: PMID 23576614]
- cps1 acts causally upstream of or within ammonium homeostasis [mutant phenotype: PMID 23576614]